Organism: Vibrio parahaemolyticus serotype O3:K6 (strain RIMD 2210633)

Member: Transketolase 1, gene tkt1 (VP2605), UniProt Q87LK8, EC 2.2.1.1
  D-sedoheptulose 7-phosphate + D-glyceraldehyde 3-phosphate = aldehydo-D-ribose 5-phosphate + D-xylulose 5-phosphate [RHEA:10508]
  Cofactors: Mg(2+), Ca(2+), Mn(2+), Co(2+), thiamine diphosphate
  Function: Catalyzes the transfer of a two-carbon ketol group from a ketose donor to an aldose acceptor, via a covalent intermediate with the cofactor thiamine pyrophosphate (By similarity). Thus, catalyzes the reversible transfer of a two-carbon ketol group from sedoheptulose-7-phosphate to glyceraldehyde-3-phosphate, producing xylulose-5-phosphate and ribose-5-phosphate (By similarity).
  Evidence for the pathway: curator inference
Member: Transketolase 2, gene tkt2 (VPA1181), UniProt Q87GY4, EC 2.2.1.1
  D-sedoheptulose 7-phosphate + D-glyceraldehyde 3-phosphate = aldehydo-D-ribose 5-phosphate + D-xylulose 5-phosphate [RHEA:10508]
  Cofactors: Mg(2+), Ca(2+), Mn(2+), Co(2+), thiamine diphosphate
  Evidence for the pathway: curator inference

Sub-pathway: D-ribose 5-phosphate from D-ribulose 5-phosphate (non-oxidative stage)
Step 1 of 1: Ribose-5-phosphate isomerase A, gene rpiA (VP2592), UniProt Q87LL9, EC 5.3.1.6
  aldehydo-D-ribose 5-phosphate = D-ribulose 5-phosphate [RHEA:14657]
  Evidence for the pathway: by sequence model

Sub-pathway: D-glyceraldehyde 3-phosphate and beta-D-fructose 6-phosphate from D-ribose 5-phosphate and D-xylulose 5-phosphate (non-oxidative stage)
Step 2 of 3: Transaldolase, gene tal (VPA1180), UniProt Q87GY5, EC 2.2.1.2
  D-sedoheptulose 7-phosphate + D-glyceraldehyde 3-phosphate = D-erythrose 4-phosphate + beta-D-fructose 6-phosphate [RHEA:17053]
  Location: Cytoplasm
  Function: Transaldolase involved in the non-oxidative phase in the pentose phosphate pathway. Catalyzes the reversible conversion of sedoheptulose-7-phosphate and D-glyceraldehyde 3-phosphate into erythrose-4-phosphate and beta-D-fructose 6-phosphate. Transaldolase is important for the balance of metabolites in the pentose-phosphate pathway.
  Evidence for the pathway: by sequence model

Pathway: pentose phosphate pathway (carbohydrate degradation) in Vibrio parahaemolyticus serotype O3:K6 (strain RIMD 2210633).
